MNXR196950: reaction in the MetaNetX namespace

Reaction: (2E,4Z,6E)-5-formyl-2-hydroxy-8-oxoocta-2,4,6-trienoate + H(+) = (E)-caffeyl aldehyde + O2
Mass and charge balanced.
Compounds:
- (2E,4Z,6E)-5-formyl-2-hydroxy-8-oxoocta-2,4,6-trienoate (MNXM1368549; seedM:cpd32004), C9H7O5, charge -1, SMILES O=C/C=C/C(C=O)C=CC(=O)C(=O)[O-]
- H(+) (MNXM1; mnx:PROTON), H, charge 1, SMILES [H+]
- (E)-caffeyl aldehyde (MNXM4498; chebi:28323), C9H8O3, charge 0, SMILES O=C/C=C/C1=CC(O)=C(O)C=C1
- O2 (MNXM735438; chebi:15379), O2, charge 0, SMILES O=O

The same reaction in each source database:
- ModelSEED rxn45875: O2 + Caffeyl aldehyde = H+ + (2E,4Z,6E)-5-formyl-2-hydroxy-8-oxoocta-2,4,6-trienoate
